Reaction: Cystyl-Glutamyl-Tryptophan (MNXM744680) [side 1] = Cystyl-Glutamyl-Tryptophan (MNXM744680) [side 2]
Mass and charge balanced. Transport between compartments.

The same reaction in each source database:
- BiGG: Cystyl-Glutamyl-Tryptophan [model boundary] = Cystyl-Glutamyl-Tryptophan [extracellular]

Names: Exchange of CysGluTrp

Source identifiers: BiGG EX_cysglutrp_e
MetaNetX MNXR156734
